MNXR177906: RXN66-161.c

Reaction: trans-3-hydroxycotinine + Oxidized-Flavoproteins + H2O = Reduced-Flavoproteins + O2 + (-)-cotinine
Not balanced or not checked.
EC numbers: 1.14.14.1 (unspecific monooxygenase)

The same reaction in each source database:
- ModelSEED rxn26815 (RXN66-161.c): O2 + cotinine + Reduced-Flavoproteins = H2O + H+ + trans-3'-hydroxycotinine + Oxidized-Flavoproteins
- ModelSEED rxn26816 (RXN66-161.r): O2 + cotinine + Reduced-Flavoproteins = H2O + H+ + trans-3'-hydroxycotinine + Oxidized-Flavoproteins
